Wnt signaling
Parkinson's Disease Map. Organism: Homo sapiens.

Reactions and influences:
1. L-glutamate activates GRM3 [astrocyte] (PMID 16276355)
2. TGFB1 gene [nucleus] => TGFB1 mRNA [nucleus] (transcription; requires GRM3 [astrocyte]; PMID 9822720)
3. GDNF gene [nucleus] => GDNF mRNA [nucleus] (transcription; requires GRM3 [astrocyte]; PMID 19672295)
4. TGFB1 mRNA [nucleus] => TGFB1 [astrocyte] (translation; PMID 9822720)
5. TGFB1 [astrocyte] => TGFB1 (uncertain step; PMID 9822720, 17670976)
6. GDNF mRNA [nucleus] => GDNF [astrocyte] (translation; PMID 19672295)
7. LY379268 activates GRM3 [astrocyte] (PMID 17670976)
8. FZD1 [neuron] + WNT1 => FZD1 {active}:WNT1 [neuron] (requires astrocyte activation [astrocyte]; PMID 23461676, 26555190, 23312954)
9. FZD1 {active}:WNT1 [neuron] inhibits GSK3B {active} [neuron] (PMID 23461676, 23312954)
10. FZD1 {active}:WNT1 [neuron] activates CTNNB1 [neuron] (PMID 23461676)
11. CTNNB1 [neuron] => CTNNB1 {phosphorylated} [neuron] (catalysed by GSK3B {active} [neuron]; inhibited by WNT signalosome (CTNNB1:DVL:LRP6:LRP5:FZD1 {active}:GSK3B:WNT3:LRRK2) [neuron], PIN1 [neuron]; PMID 23461676, 24115276, 22363258)
12. GSK3B {active} [neuron] => GSK3B {phosphorylated at S9} [neuron] (catalysed by WNT signalosome (CTNNB1:DVL:LRP6:LRP5:FZD1 {active}:GSK3B:WNT3:LRRK2) [neuron]; PMID 21711983, 18508033)
13. CTNNB1 {phosphorylated} [neuron] => CTNNB1 {ubiquitinated, phosphorylated} [neuron] (catalysed by PRKN [neuron]; PMID 19591802, 24115276)
14. CTNNB1 {ubiquitinated, phosphorylated} [neuron] => (degraded) (PMID 24115276)
15. CTNNB1 [neuron] => catenin import into nucleus [neuron] (catalysed by PIN1 [neuron]; inhibited by APC [neuron]; PMID 11533658, 22645310, 24678719)
16. FZD1 [neuron] + WNT3 => WNT signalosome (CTNNB1:DVL:LRP6:LRP5:FZD1 {active}:GSK3B:WNT3:LRRK2) [neuron] (PMID 24115276, 10557084)
17. lithium chloride [neuron] inhibits GSK3B {active} [neuron] (PMID 24167688)

Genes: CTNNB1, DVL1, LRP6, LRP5, FZD1, GSK3B, WNT3, LRRK2, WNT1, TGFB1, GDNF, PIN1, PRKN, APC, GRM3

Small molecules and drugs: LY379268, L-glutamate, lithium chloride

Outcomes and processes: astrocyte activation, catenin import into nucleus